Organism: Dinoroseobacter shibae (strain DSM 16493 / NCIMB 14021 / DFL 12)

Member: Coenzyme PQQ synthesis protein A, gene pqqA (Dshi_0450), UniProt A8LN54
  Function: Required for coenzyme pyrroloquinoline quinone (PQQ) biosynthesis. PQQ is probably formed by cross-linking a specific glutamate to a specific tyrosine residue and excising these residues from the peptide.
  Evidence for the pathway: by sequence model

Pathway: pyrroloquinoline quinone biosynthesis (cofactor biosynthesis) in Dinoroseobacter shibae (strain DSM 16493 / NCIMB 14021 / DFL 12).
